Organism: Burkholderia vietnamiensis (strain G4 / LMG 22486) (Burkholderia cepacia (strain R1808))

Sub-pathway: phosphatidylethanolamine from CDP-diacylglycerol
Step 2 of 2: Phosphatidylserine decarboxylase proenzyme, gene psd (Bcep1808_2346), UniProt A4JGE2, EC 4.1.1.65
  a 1,2-diacyl-sn-glycero-3-phospho-L-serine + H(+) = a 1,2-diacyl-sn-glycero-3-phosphoethanolamine + CO2 [RHEA:20828]
  Cofactors: pyruvate
  Location: Cell membrane; Peripheral membrane protein
  Function: Catalyzes the formation of phosphatidylethanolamine (PtdEtn) from phosphatidylserine (PtdSer).
  Evidence for the pathway: by sequence model

Pathway: phosphatidylethanolamine biosynthesis (phospholipid metabolism) in Burkholderia vietnamiensis (strain G4 / LMG 22486) (Burkholderia cepacia (strain R1808)).
